UROD
Organism: Homo sapiens
Identifier: P06132
Protein name: Uroporphyrinogen decarboxylase

Regulation collected from pathway and interaction resources:
1. FOXP3 (Forkhead box protein P3) regulates transcription of UROD [HTRIdb; PMID 20554955]
2. MYC (Myc proto-oncogene protein) induces transcription of UROD [DoRothEA-A, HTRI, HTRIdb, RegNetwork, TRED, DoRothEA confidence A; PMID 12695333]
3. Binding partners, no direction known: LRATD2 [HuRI, IntAct; PMID 25416956, 31515488, 32296183]

Intercellular roles and location: intracellular